# hypothetical protein (PA1579)

Organism: Pseudomonas aeruginosa PAO1
Location: Unknown
Specific function: lipid binding

## Gene Ontology
Function: lipid binding